Organism: Mus musculus

Receptors in cell-cell communication lists:
- Htr1a (5-hydroxytryptamine receptor 1A): listed by CellChatDB v2; 5-HT signalling; non-protein signaling; PMID 23328530
- Htr1b (5-hydroxytryptamine receptor 1B): listed by CellChatDB v2; 5-HT signalling; non-protein signaling; PMID 23328530
- Htr1d (5-hydroxytryptamine receptor 1D): listed by CellChatDB v2; 5-HT signalling; non-protein signaling; PMID 23328530
- Htr1e: listed by CellChatDB v2; 5-HT signalling; non-protein signaling; PMID 23328530
- Htr1f (5-hydroxytryptamine receptor 1F): listed by CellChatDB v2; 5-HT signalling; non-protein signaling; PMID 23328530
- Htr2a (5-hydroxytryptamine receptor 2A): listed by CellChatDB v2; 5-HT signalling; non-protein signaling; PMID 23328530
- Htr2b (5-hydroxytryptamine receptor 2B): listed by CellChatDB v2; 5-HT signalling; non-protein signaling; PMID 23328530
- Htr2c (5-hydroxytryptamine receptor 2C): listed by CellChatDB v2; 5-HT signalling; non-protein signaling; PMID 23328530
- Htr3a+Htr3b: listed by CellChatDB v2; 5-HT signalling; non-protein signaling; PMID 23328530
- Htr4 (5-hydroxytryptamine receptor 4): listed by CellChatDB v2; 5-HT signalling; non-protein signaling; PMID 23328530
- Htr5a (5-hydroxytryptamine receptor 5A): listed by CellChatDB v2; 5-HT signalling; non-protein signaling; PMID 23328530
- Htr6 (5-hydroxytryptamine receptor 6): listed by CellChatDB v2; 5-HT signalling; non-protein signaling; PMID 23328530
- Htr7 (5-hydroxytryptamine receptor 7): listed by CellChatDB v2; 5-HT signalling; non-protein signaling; PMID 23328530

Ligand: Tph2+Slc18a2